A KEGG ortholog group

This ortholog is kaiC-type circadian clock protein CirA.
KEGG ortholog K29143
Symbol: cirA
